Pathway: XMP biosynthesis via salvage pathway
Organism: Lactiplantibacillus plantarum (strain ATCC BAA-793 / NCIMB 8826 / WCFS1) (Lactobacillus plantarum)

Class: Purine metabolism

Sub-pathway: XMP from xanthine
Step 1 of 1: Xanthine phosphoribosyltransferase, gene xpt (lp_1139), UniProt Q88XQ4, EC 2.4.2.22
  XMP + diphosphate = xanthine + 5-phospho-alpha-D-ribose 1-diphosphate [RHEA:10800]
  Location: Cytoplasm
  Evidence for the pathway: by sequence model
